ZNF69: pathway-derived functional interactions
Reactome functional interaction network. Organism: Homo sapiens.

- ZNF69 is acted on by [expression control] CEBPB.